Organism: Homo sapiens
Category: Metabolic

Description:
Alfentanil is used to induce and maintain anesthesia, as well as an analgesic. Alfentanil is a short-acting opioid anesthetic and analgesic derivative of fentanyl. It produces an early peak analgesic effect and fast recovery of consciousness. Alfentanil is effective as an anesthetic during surgery, for supplementation of analgesia during surgical procedures, and as an analgesic for critically ill patients. It is administered by intravenous injection or infusion. The liver is the major site of metabolism where it metabolised to noralfentanil, 2-(4-ethyl-5-oxo-1,2,3,4-tetrazol-1-yl)acetaldehyde, N-phenylpropionamide and AMX (Ci.I yellow pigment) and excreted in urine via the kidneys. Only 1.0% of the dose is excreted as unchanged drug.

Proteins:
Solute carrier family 22 member 1 (SLC22A1, O15245); Multidrug resistance-associated protein 4 (ABCC4, O15439); Cytochrome P450 3A4 (CYP3A4, P08684)

Compounds and other labels in the diagram:
Alfentanil; C.I. Pigment Yellow

Pathway: Alfentanil Metabolism Pathway (PW127075)